Protein: PDCD6 (programmed cell death 6)
Species: Homo sapiens
Database: PhosphoSitePlus regulatory sites
UniProt: O75340

Modified sites with a known effect (1):
- K90 methylation: SEFTGVWkYITDWQN | function: protein stabilization | process: carcinogenesis, induced; cell growth, induced; apoptosis, inhibited | note: K90R inhibits tumor growth and apoptosis, promotes cervical cancer growth under glucose deprivation mediated by AMPK activation | PMID 35396512
